YWHAQ (Homo sapiens): relations recorded in PhosphoSitePlus

YWHAQ has its phosphorylation controlled by BCR [PMID 9360956, 16045749, 18669648, 18691976, 19369195, 19415658 and 11 more]; CSNK1A1 [PMID 9360956, 16045749, 18669648, 18691976, 19369195, 19415658 and 11 more]; CSNK2A1 [PMID 9360956, 16045749, 18669648, 18691976, 19369195, 19415658 and 11 more].
YWHAQ has its state changed by CSNK1A1 [PMID 9360956, 11980723, 16045749, 18669648, 18691976, 19369195 and 12 more].